Type: synthetic organic

Targets:
1. B-Raf proto-oncogene, serine/threonine kinase [BRAF] (inhibitor, inhibition; pIC50 8.1; human)
2. B-Raf proto-oncogene, serine/threonine kinase [BRAF] (inhibitor, inhibition; pIC50 8.9; human)
3. Raf-1 proto-oncogene, serine/threonine kinase [RAF1] (inhibitor, inhibition; pIC50 9.7; human)

Ligand: brimarafenib